A biochemical reaction

Equation:
GDP-mannose + 2-O-(6-O-Acyl-alpha-D-mannosyl)-1-phosphatidyl-1D-myo-inositol <=> GDP + 2-O-(6-O-Acyl-alpha-D-mannosyl)-6-O-alpha-D-mannosyl-1-phosphatidyl-1D-myo-inositol

Compounds:
- GDP (C00035, C10H15N5O11P2)
- GDP-mannose (C00096, C16H25N5O16P2)
- 2-O-(6-O-Acyl-alpha-D-mannosyl)-6-O-alpha-D-mannosyl-1-phosphatidyl-1D-myo-inositol (C21608, C24H36O24PR3)
- 2-O-(6-O-Acyl-alpha-D-mannosyl)-1-phosphatidyl-1D-myo-inositol (C21609, C18H26O19PR3)

Substrate-product pairs:
- 2-O-(6-O-Acyl-alpha-D-mannosyl)-6-O-alpha-D-mannosyl-1-phosphatidyl-1D-myo-inositol / 2-O-(6-O-Acyl-alpha-D-mannosyl)-1-phosphatidyl-1D-myo-inositol (RC00049)

This reaction is GDP-alpha-D-mannose:2-O-(6-O-acyl-alpha-D-mannosyl)-1-phosphatidyl-1D-myo-inositol 6-alpha-D-mannosyltransferase (configuration-retaining).
KEGG reaction R11704

Enzymes:
- phosphatidyl-myo-inositol dimannoside synthase (EC 2.4.1.346)

Orthologs:
- phosphatidyl-myo-inositol dimannoside synthase (pimB, K13668)

Comment:
- Same as: R12041
